SIRT7 (sirtuin 7)
Signalling relations curated in SPIKE. Organism: Homo sapiens.

Member of: Sirtuins (family)
Downstream: SIRT7 activates (+) RNA Polymerase I by dephosphorylation, acting on POLR1B [Ford 2006, PMID 16618798]
Interacts with: CSNK2B (IP) [PMID 16713569]; MAGED1 (IP) [PMID 16169070, 16713569]